Caption: The intercellular mitochondrial transfer network in the immune microenvironment. Intercellular mitochondrial exchange establishes a highly dynamic metabolic network involving diverse donors and acceptors. (A) Stromal Support: MSCs donate functional mitochondria to immune cells via TNTs and EVs. This enhances OXPHOS, driving M2 macrophage polarization and Treg differentiation. (B) Inter-Immune Mitochondrial Transfer: During sepsis, microvesicles released by LPS-damaged macrophages are internalized by recipient macrophages. This activates the mtROS/cGAS/STING pathway, triggering an inflammatory cytokine storm. (C) Tumor Predation and Sabotage: Cancer cells hijack healthy mitochondria from tumor-infiltrating lymphocytes (TILs) via TNTs or cell-in-cell (CIC) engulfment. This acquisition activates AKT/MAPK signaling and upregulates c-Myc–mediated glycolysis (GLUT-1), collectively fueling tumor proliferation and elevating PD-L1 expression to facilitate immune evasion
Paper: Mitochondrial transfer as a driver of immune microenvironment remodeling. Xiaoya Zhang, et al. Front Immunol. 2026 Apr 01;17(NA). PMC13079018, F2
Pathway figure: Intercellular mitochondrial transfer network in the immune microenvironment
